CadherinClassic;StructuralAndAdhesion
Organism: Homo sapiens
Source: Surfaceome, subclasses

Members (23):
CDH1, CDH10, CDH11, CDH12, CDH13, CDH15, CDH16, CDH17, CDH18, CDH19, CDH2, CDH20, CDH22, CDH23, CDH24, CDH26, CDH3, CDH4, CDH5, CDH6, CDH7, CDH8, CDH9